MNXR119650: reaction in the MetaNetX namespace

Reaction: (-)-dehydrodiconiferyl acid carboxylate + 2 H(+) = CO2 + poacic acid
Mass and charge balanced.
EC numbers: 4.1.1

The same reaction in each source database:
- MetaCyc RXN-15821: (-)-dehydrodiconiferyl acid carboxylate + H+ => 4,2'-dihydroxy-3,3'-dimethoxy-5'-(2''-carboxyvinyl)stilbene + CO2
- ModelSEED rxn41647: H+ + (-)-DCA-CC = CO2 + (2E)-3-{4-hydroxy-3-[(E)-2-(4-hydroxy-3-methoxyphenyl)ethenyl]-5-methoxyphenyl}prop-2-enoate
